microRNA: hsa-miR-4528
Species: Homo sapiens
Database: miRTarBase
Content: experimentally tested microRNA to target interactions; genes are those of the organism named

Weak evidence from HITS-CLIP, PMID 19536157 (3):
- DNMT3A (DNA methyltransferase 3 alpha)
- NEGR1 (neuronal growth regulator 1)
- RRP36 (ribosomal RNA processing 36)

Weak evidence from HITS-CLIP, PMID 21572407 (1):
- PELP1 (proline, glutamate and leucine rich protein 1)

Weak evidence from HITS-CLIP, PMID 23313552 (7):
SERINC3, SESTD1, SPPL2A, TM4SF1, UHMK1, WDR35, ZBTB25

Weak evidence from HITS-CLIP, PMID 23824327 (8):
- CYLD (CYLD lysine 63 deubiquitinase)
- HRK (harakiri, BCL2 interacting protein)
- KANSL1 (KAT8 regulatory NSL complex subunit 1)
- MIA3 (MIA SH3 domain ER export factor 3)
- ODR4 (odr-4 GPCR localization factor homolog)
- RASSF6 (Ras association domain family member 6)
- SEC63 (SEC63 protein translocation regulator)
- XRCC5 (X-ray repair cross complementing 5)

Weak evidence from HITS-CLIP, PMID 24906430 (1):
FNBP1

Weak evidence from HITS-CLIP, PMID 27418678 (2):
GABRA4, SMIM21

Weak evidence from PAR-CLIP, HITS-CLIP, PMID 21572407 (1):
WEE1

Weak evidence from PAR-CLIP, PMID 20371350 (10):
ABITRAM, ASB1, ATXN3, CLDND1, LEPROT, NR3C1, PRP4K, RPS21, SMAD4, SNX18

Weak evidence from PAR-CLIP, PMID 21572407 (11):
NDUFB5, TACC1, DUSP8, TSPAN3, HOXA9, PBRM1, PMAIP1, ZCCHC2, PCTP, AGO3, DUSP14

Weak evidence from PAR-CLIP, PMID 22012620 (8):
KLHL15, YES1, KIAA1210, MFAP3L, MTA3, CENPK, GP5, KCTD10

Weak evidence from PAR-CLIP, PMID 22100165 (3):
GMNC, ENDOU, LNPK

Weak evidence from PAR-CLIP, PMID 23446348 (13):
PUM1, ZNF703, MSANTD4, POPDC1, FBXL3, SOX11, HMGXB4, NPM3, TACR3, E2F8, MBNL3, WASL, NDST1

Weak evidence from PAR-CLIP, PMID 23592263 (3):
TMBIM6 THBS1 ZNF426

Weak evidence from PAR-CLIP, PMID 24398324 (4):
BLTP1 NRBF2 RMND5A TNRC6A

Weak evidence from PAR-CLIP, PMID 26701625 (3):
ACTN4, EREG, S100A16

Weak evidence from PAR-CLIP, PMID 27292025 (1):
C5orf46
